Metabolic pathways (part 5 of 19)
Source: KEGG, through Pathway Commons. Organism: Homo sapiens.
These relations were computed from reaction records, so a cited paper may support only one of the underlying steps.

Binary relations derived from the pathway's reactions:
GOT2 catalyses a step that precedes the step catalysed by AASS [PMID 4052435, 6434529, 10775527, 26902786, 31422819]; ABAT [PMID 754189, 1973834, 3346220, 4052435, 6930651, 7721088 and 9 more]; ACY1, AGXT, ANPEP, FTCD, GFPT1, GGT5, GLS, GMPS, GNPDA2, HPD, IDH3A, IDH3B, IDH3G, IL4I1, KYAT1, LAP3, LDHAL6A, MDH1, ME2, ME3, NADSYN1, OGDHL, P4HA1, P4HA2, P4HA3, PC, PFAS, PPCS; ALDH18A1 [PMID 754189, 1973834, 3346220, 6930651, 7460273, 9537447 and 6 more]; ALDH4A1 [PMID 454616, 754189, 1973834, 2088925, 3346220, 6930651 and 3 more]; BCAT2 [PMID 754189, 1973834, 3346220, 4052435, 6930651, 6933702 and 7 more]; DLD, DLST, OGDH [PMID 754189, 1542694, 1973834, 3346220, 4052435, 6930651 and 7 more]; EARS2 [PMID 754189, 9537447, 15779907, 17442055, 20191298, 21527544 and 1 more]; FPGS [PMID 754189, 1409616, 1973834, 3346220, 6930651, 8662720 and 8 more]; GAD1, GAD2 [PMID 10673368, 17442055, 21998747]; GCLM [PMID 9675072, 16608839, 17442055, 21998747]; GLUD2 [PMID 429360, 754189, 1973834, 3346220, 3368458, 4052435 and 8 more]; GLUL [PMID 8551033, 9359847, 17442055, 19895308, 21998747]; GOT1 [PMID 7460273, 17442055, 21998747, 27827456]; IDH1 [PMID 754189, 1973834, 3346220, 6930651, 9866202, 15189131 and 1 more]; IDH2 [PMID 754189, 1973834, 3346220, 6930651, 8187868, 9866202 and 3 more]; NAGS [PMID 754189, 1973834, 3346220, 6930651, 7126172, 8898873 and 9 more]; OAT [PMID 754189, 1737786, 1973834, 3346220, 6819292, 6930651 and 6 more]; PCK2 [PMID 6930651, 8645161]; PSAT1 [PMID 12633500, 17442055, 21998747]; TAT [PMID 754189, 1973834, 3346220, 6930651, 15189131, 15849464].
GPAT3 catalyses a step that precedes the step catalysed by AANAT, ACOT2, ACSM5, AGK, AKR1B10, ALAS1, ALAS2, ASAH1, BAAT, CERS1, CES5A, COASY, DLST, GK2, HIBCH, JMJD7-PLA2G4B, LPCAT2, LPCAT4, NAGS, OGDH, OGDHL, PAFAH2, PDHB, PGS1, PIGW, PLA2G10, PLA2G12A, PLA2G12B, PLA2G1B, PLA2G2C, PLA2G2D, PLA2G2E, PLA2G3, PLA2G4E, PLA2G5, PLA2G6, PLB1, PPT1, SAT2, SPTLC1, SUCLA2, SUCLG1, SUCLG2; ACAA2 [PMID 18371312]; ACAT1 [PMID 5725512, 17371050]; ACSL4 [PMID 9212163, 9461603, 11889465, 12525535, 15367102, 16495223 and 9 more]; ACSS2 [PMID 9212163, 9461603, 10843999, 15367102, 16495223, 16620771 and 6 more]; ALDH6A1 [PMID 1527093, 10947204]; DLD [PMID 2365818, 3718468, 9621512]; PLA2G2A, PLA2G2F, PLA2G4A, PLA2G4B [PMID 9212163, 9461603, 12359733, 15367102, 16495223, 16620771 and 7 more]; SCP2 [PMID 10706581]; SLC27A5 [PMID 9212163, 9461603, 10479480, 10749848, 11980911, 15367102 and 8 more].
GPI catalyses a step that precedes the step catalysed by ADPGK, G6PC1, G6PC2, GCK, H6PD, HK1, HK2, HK3, HKDC1; G6PD [PMID 2241164, 4382012, 5666113, 7989588, 8530082, 10745013 and 5 more]; PGM1 [PMID 2241164, 4829444, 7902568, 7989588, 8530082, 11371164 and 4 more]; PGM2 [PMID 2241164, 4829444, 8530082, 19064002].
GRHPR catalyses a step that precedes the step catalysed by AGXT [PMID 6783036, 16756993]; ALDH3A2, DAO, HAO2; HYI [PMID 16756993].
GSS catalyses a step that precedes the step catalysed by AGXT, ALAS1, ALAS2, ANPEP, ATIC, BAAT, DAO, GART, GATM, GCLM, LAP3, PIPOX, SARDH; GGT5 [PMID 1676842, 7646467]; GSTZ1 [PMID 7646467, 8182750, 8203914, 8331657, 8431482, 9551553 and 18 more].
GSTZ1 catalyses a step that precedes the step catalysed by GGT5 [PMID 12852784, 21447318]; GSS.
GUK1 catalyses a step that precedes the step catalysed by ADPGK, NME5 [PMID 8663313]; APRT, G6PC1, G6PC2, GCK, GMPS, HK1, HK2, HK3, HKDC1, HPRT1, NNT; NADK [PMID 177353, 211390, 6248551, 8663313, 11594753]; NT5C [PMID 10899995].
GUSB catalyses a step that precedes the step catalysed by ACAD8, ACADM, ACADS, ACADSB, ACOX2, AKR1D1, DEGS1, GNS, SCLY, SDHA, UGT1A1, UGT1A10, UGT1A3, UGT1A4, UGT1A5, UGT1A6, UGT1A7, UGT1A8, UGT1A9, UGT2A1, UGT2A2, UGT2A3, UGT2B10, UGT2B11, UGT2B15, UGT2B17, UGT2B28, UGT2B4, UGT2B7.
H6PD catalyses a step that precedes the step catalysed by ADPGK, G6PD, GPI, PGLS; PGD [PMID 3858849, 19804362].
HADH catalyses a step that precedes the step catalysed by ABAT, ALDH6A1, AOX1; ALDH3A2 [PMID 12654921, 20195903, 20490924]; ECHS1 [PMID 1730577, 1912723, 4452359, 6137188, 7318031, 7558027 and 27 more].
HAL catalyses a step that precedes the step catalysed by ADA, AGXT, AMT, AOC2, AOC3, ASNS, ASPG, BCAT2, CTH, DAO, DLD, FTCD, GLS, GLUD2, GMPS, HMBS, IL4I1, MAOA, MAOB, NADSYN1, NOS3, SHMT1, TAT, UPB1; CPS1 [PMID 6249820, 7248316, 8530107]; CTPS1, GNPDA2 [PMID 8530107]; GLUL [PMID 8530107, 8551033, 9359847, 15806399, 16267323, 18005987]; UROC1 [PMID 8530107, 15221005, 15806399, 19304569].
HAO2 catalyses a step that precedes the step catalysed by AGXT [PMID 6783036]; ALDH1A1, AOC2, AOC3, AOX1, BCAT2, CYP1A2, DAO, IL4I1, MAOA, MAOB, PIPOX, PNPO, PPOX, PRDX6, SARDH, TPO, XDH.
HEXA catalyses a step that precedes the step catalysed by A4GALT, B3GALNT1, B3GALT4, B3GALT5, B4GALNT1, ST3GAL5, ST8SIA1; GLB1 [PMID 39554, 1755850, 1794986, 1953646, 2111707, 3143362 and 10 more].
HGD catalyses a step that precedes the step catalysed by GSTZ1 [PMID 8782815, 9396740, 10373324, 10876237, 11327815, 12852784 and 4 more].
HGSNAT catalyses a step that precedes the step catalysed by AANAT, ACOT2, ACSL4, ACSM5, AKR1B10, ALAS1, ALAS2, ASAH1, BAAT, CERS1, CES5A, COASY, DLST, GPAT3, HIBCH, JMJD7-PLA2G4B, LPCAT2, LPCAT4, NAGLU, NAGS, OGDH, OGDHL, PAFAH2, PDHB, PIGW, PLA2G10, PLA2G12A, PLA2G12B, PLA2G1B, PLA2G2A, PLA2G2C, PLA2G2D, PLA2G2E, PLA2G2F, PLA2G3, PLA2G4A, PLA2G4B, PLA2G4E, PLA2G5, PLA2G6, PLB1, PPT1, SAT2, SLC27A5, SPTLC1, SUCLA2, SUCLG1, SUCLG2; ACAA2 [PMID 18371312]; ACAT1 [PMID 5725512, 17371050]; ACSS2 [PMID 10843999]; ALDH6A1 [PMID 1527093, 10947204]; DLD [PMID 2365818, 3718468, 9621512]; SCP2 [PMID 10706581].
HIBADH catalyses a step that precedes the step catalysed by ABAT [PMID 7527207, 16466957]; ALDH3A2, AOX1; ALDH6A1 [PMID 1527093, 7527207, 10947204, 13416257, 16466957].
HIBCH catalyses a step that precedes the step catalysed by AANAT, ACOT2, AKR1B10, ALAS1, ALAS2, ASAH1, CERS1, CES5A, EHHADH, GPAT3, HADH, HSD17B10, JMJD7-PLA2G4B, LPCAT2, LPCAT4, NAGS, OGDHL, PAFAH2, PIGW, PLA2G10, PLA2G12A, PLA2G12B, PLA2G1B, PLA2G2A, PLA2G2C, PLA2G2D, PLA2G2E, PLA2G2F, PLA2G3, PLA2G4A, PLA2G4B, PLA2G4E, PLA2G5, PLA2G6, PLB1, PPT1, SAT2, SPTLC1, SUCLA2, SUCLG1, SUCLG2, TUBA8; ACAA2 [PMID 13457352, 18371312]; ACAT1 [PMID 3709573, 5725512, 8824301, 13457352, 17371050]; ACSL4 [PMID 8824301, 15292367]; ACSM5 [PMID 3705620, 5862532, 8824301, 10434065, 12616642, 13457352]; ACSS2 [PMID 8824301, 10843999, 12623130, 13457352]; ALDH6A1 [PMID 1527093, 8824301, 10947204, 13457352]; BAAT [PMID 8824301, 9153233, 10092594, 10578051, 10817395, 10884298 and 7 more]; COASY [PMID 175068, 2893372, 3886433, 3888072, 4347313, 7248316 and 1 more]; DLD [PMID 2188967, 2365818, 3174635, 3718468, 7918575, 8076640 and 12 more]; DLST [PMID 2188967, 8076640, 8824301, 9727038, 11752427, 15946682 and 2 more]; HIBADH [PMID 8824301, 13416257, 13457352, 16466957]; OGDH [PMID 8076640, 8824301, 30929736, 33684457]; PDHB [PMID 3174635, 8824301, 9045657, 16049940]; SCP2 [PMID 10706581, 13457352]; SLC27A5 [PMID 8824301, 13457352, 16357361, 16868315, 17495600, 17901542].
HK1 catalyses a step that precedes the step catalysed by ACSL4, ACSM5, ACSS2, ADK, ADPGK, AGL, AKR1B1, ASNS, ASS1, DCK, FBP1, G6PC1, G6PC2, GANC, GCK, GMPS, H6PD, HK2, HK3, HKDC1, HLCS, KHK, LIPT1, MAN1B1, MAN2A2, MGAM, MPI, NADSYN1, NME1, NME1-NME2, NME2, NME3, NME4, NME5, NME6, NME7, NT5C, PAPSS2, PFKP, PKLR, PKM, PPCS, SEPHS1, SI, SLC27A5, TALDO1, TKTL2; G6PD [PMID 1637300, 1871135, 4382012, 5666113, 7150652, 8119488 and 10 more]; GFPT1 [PMID 1460020, 10198162, 11842094]; GNPDA2 [PMID 9714720]; GPI [PMID 2241164, 8530082, 19064002]; ISYNA1 [PMID 1637300, 12941308, 15024000]; PGM1 [PMID 1637300, 1871135, 2533352, 4829444, 7150652, 7902568 and 9 more]; PGM2 [PMID 1637300, 2533352, 4829444].
HK2 catalyses a step that precedes the step catalysed by ACSL4, ACSM5, ACSS2, ADK, ADPGK, AGL, AKR1B1, ASNS, ASS1, DCK, FBP1, G6PC1, G6PC2, GANC, GCK, GMPS, H6PD, HK1, HK3, HKDC1, HLCS, KHK, LIPT1, MAN1B1, MAN2A2, MGAM, MPI, NADSYN1, NME1, NME1-NME2, NME2, NME3, NME4, NME5, NME6, NME7, NT5C, PAPSS2, PFKP, PKLR, PKM, PPCS, SEPHS1, SI, SLC27A5, TALDO1, TKTL2; G6PD [PMID 1871135, 2177945, 4382012, 5666113, 7150652, 8119488 and 11 more]; GFPT1 [PMID 1460020, 10198162, 11842094]; GNPDA2 [PMID 9714720]; GPI [PMID 2241164, 8530082, 19064002]; ISYNA1 [PMID 2177945, 12941308, 15024000, 21177945]; PGM1 [PMID 1871135, 2177945, 2533352, 4829444, 7150652, 7902568 and 10 more]; PGM2 [PMID 2177945, 2533352, 4829444, 21177945].
HK3 catalyses a step that precedes the step catalysed by ACSL4, ACSM5, ACSS2, ADK, ADPGK, AGL, AKR1B1, ASNS, ASS1, DCK, FBP1, G6PC1, G6PC2, GANC, GCK, GMPS, H6PD, HK1, HK2, HKDC1, HLCS, KHK, LIPT1, MAN1B1, MAN2A2, MGAM, MPI, NADSYN1, NME1, NME1-NME2, NME2, NME3, NME4, NME5, NME6, NME7, NT5C, PAPSS2, PFKP, PKLR, PKM, PPCS, SEPHS1, SI, SLC27A5, TALDO1, TKTL2; G6PD [PMID 1871135, 4382012, 5666113, 7150652, 8119488, 8325892 and 10 more]; GFPT1 [PMID 1460020, 10198162, 11842094]; GNPDA2 [PMID 9714720]; GPI [PMID 2241164, 8530082, 19064002]; ISYNA1 [PMID 12941308, 15024000, 21072205]; PGM1 [PMID 1871135, 2533352, 4829444, 7150652, 7902568, 8325892 and 9 more]; PGM2 [PMID 2533352, 4829444, 21072205].
HKDC1 catalyses a step that precedes the step catalysed by ACSL4, ACSM5, ACSS2, ADK, ADPGK, AGL, AKR1B1, ASNS, ASS1, DCK, FBP1, G6PC1, G6PC2, GANC, GCK, GMPS, H6PD, HK1, HK2, HK3, HLCS, KHK, LIPT1, MAN1B1, MAN2A2, MGAM, MPI, NADSYN1, NME1, NME1-NME2, NME2, NME3, NME4, NME5, NME6, NME7, NT5C, PAPSS2, PFKP, PKLR, PKM, PPCS, SEPHS1, SI, SLC27A5, TALDO1, TKTL2; G6PD [PMID 1871135, 4382012, 5666113, 7150652, 8119488, 8325892 and 9 more]; GFPT1 [PMID 1460020, 10198162, 11842094]; GNPDA2 [PMID 9714720]; GPI [PMID 2241164, 8530082, 19064002]; ISYNA1 [PMID 12941308, 15024000]; PGM1 [PMID 1871135, 2533352, 4829444, 7150652, 7902568, 8325892 and 8 more]; PGM2 [PMID 2533352, 4829444].
HLCS catalyses a step that precedes the step catalysed by ACACA, ACSM5, ACSS2, ADK, ADPGK, ASNS, ASS1, BTD, DCK, FBP1, GMPS, LIPT1, NADSYN1, NME1, NME1-NME2, NME2, NME3, NME4, NME5, NME6, NME7, NT5C, PAPSS2, PKLR, PKM, PPCS, SEPHS1, SLC27A5; ACSL4 [PMID 9784915, 10479480, 10675551, 11707336, 15292367].
HMBS catalyses a step that precedes the step catalysed by ADA, AGXT, ALAD, AMT, AOC2, AOC3, ASNS, ASPG, BCAT2, DAO, DLD, FTCD, GLS, GLUD2, GMPS, HAL, IL4I1, MAOA, MAOB, NADSYN1, NOS3, SHMT1, TAT, UPB1; CPS1 [PMID 6249820, 6769048, 7248316]; CTPS1 [PMID 2875434]; GLUL [PMID 2875434, 6769048, 7354069, 8551033, 9359847, 12773194 and 2 more]; GNPDA2 [PMID 6769048]; UROS [PMID 2875434, 3174619, 3805019, 6769048, 7354069, 7592565 and 2 more].
HPD catalyses a step that precedes the step catalysed by HGD [PMID 3037254, 5487549, 8782815, 9728330, 10876237, 10942115 and 8 more].
HPRT1 catalyses a step that precedes the step catalysed by APRT, GMPS, NAPRT, NT5C, PGM1, PGM2, PNP, QPRT, RPIA, TKTL2, TYMP, UMPS, XDH; GUK1 [PMID 3008106, 6853490, 8663313, 9132023]; IMPDH1 [PMID 942489, 2902093, 3008106, 5767308, 6093778, 6853490 and 3 more]; IMPDH2 [PMID 942489, 3008106, 5767308, 6093778, 6853490, 7763314 and 2 more].
Each of HPSE, HPSE2 catalyses a step that precedes the step catalysed by IDS.
HSD11B2 catalyses a step that precedes the step catalysed by AKR1D1.
HSD17B10 catalyses a step that precedes the step catalysed by ABAT, ALDH3A2, ALDH6A1, AOX1; ECHS1 [PMID 4452359, 6137188, 7558027, 7567999, 7649996, 7775433 and 23 more].
HSD17B3 catalyses a step that precedes the step catalysed by AKR1D1 [PMID 17071532, 17158782, 25500266]; CYP11B1, UGT1A1, UGT1A3, UGT1A4, UGT1A5, UGT1A6, UGT1A7, UGT1A8, UGT1A9, UGT2A1, UGT2A2, UGT2A3, UGT2B10, UGT2B11, UGT2B4, UGT2B7; UGT1A10, UGT2B28 [PMID 9295054, 11300766, 12429500, 15117964]; UGT2B15 [PMID 7835232, 17071532, 17158782]; UGT2B17 [PMID 8798464, 17071532, 17158782].
HSD17B4 catalyses a step that precedes the step catalysed by ACOX2 [PMID 7775433, 10407780, 11181649]; SCP2 [PMID 1679347, 1703300, 7487879, 8188243, 8656081, 8902629 and 12 more].
HSD17B6 catalyses a step that precedes the step catalysed by AKR1D1, CYP11B1, CYP1A1, CYP3A43, UGT1A1, UGT1A10, UGT1A3, UGT1A4, UGT1A5, UGT1A6, UGT1A7, UGT1A8, UGT1A9, UGT2A1, UGT2A2, UGT2A3, UGT2B10, UGT2B11, UGT2B15, UGT2B17, UGT2B28, UGT2B4, UGT2B7.
HSD17B7 catalyses a step that precedes the step catalysed by NSDHL.
HSD3B1 catalyses a step that precedes the step catalysed by AKR1D1 [PMID 16054388, 18624455, 25500266, 30928400]; CYP11B1, HSD11B2, HSD17B6; CYP17A1 [PMID 1714904, 1944309, 2243100, 2770297, 2843762, 8550762 and 8 more]; CYP21A2 [PMID 1496017, 1864962, 1944309, 2243100, 2770297, 3038528 and 6 more]; HSD17B3 [PMID 2197970, 2243100, 2770297, 8075637, 8547185, 9536209 and 4 more].
HSD3B7 catalyses a step that precedes the step catalysed by CYP7A1.
IDH1 catalyses a step that precedes the step catalysed by AASS [PMID 235294, 1169916, 10775527, 15173171]; ABAT [PMID 7721088, 7851425, 9866202, 10407778, 11238307, 15173171 and 2 more]; ACO1, ACO2 [PMID 8087205, 9866202, 16489927]; AGXT, IDH3A, IDH3B, IDH3G, IL4I1, OGDHL, P4HA1, P4HA2, P4HA3; BCAT2 [PMID 6933702, 9165094, 9866202, 11170829, 15173171, 16489927]; DLD, DLST, OGDH [PMID 1542694, 9866202, 16489927]; GLUD2 [PMID 3368458, 9866202, 12324473, 16489927]; GOT1 [PMID 319948, 894284, 2225456, 2241899, 3003502, 3346220 and 11 more]; GOT2 [PMID 754189, 1973834, 3346220, 6930651, 9866202, 15173171 and 5 more]; IDH2 [PMID 8187868, 9866202, 10521434, 12234803, 16489927]; KYAT1 [PMID 319948, 894284, 3003502, 4436326, 5114531, 8908429 and 7 more]; OAT [PMID 9514741, 9866202, 16489927]; PSAT1 [PMID 12633500, 15173171]; TAT [PMID 1973834, 6128088, 7999802, 9866202, 10521434, 11083877 and 5 more].
IDH2 catalyses a step that precedes the step catalysed by AASS [PMID 11969, 235294, 1169916, 6434529, 10775527, 11278619 and 5 more]; ABAT [PMID 11969, 7721088, 7851425, 8187868, 9866202, 10407778 and 10 more]; ACO1 [PMID 8087205, 8187868, 9866202, 12234803, 16489927]; ACO2 [PMID 8087205, 8187868, 9866202, 10419470, 12234803, 16489927 and 2 more]; AGXT, IL4I1, OGDHL, P4HA1, P4HA2, P4HA3; BCAT2 [PMID 11969, 6933702, 8187868, 9165094, 9866202, 11170829 and 10 more]; DLD, DLST, OGDH [PMID 1542694, 8187868, 9866202, 11278619, 12207025, 12234803 and 9 more]; GLUD2 [PMID 429360, 3368458, 8187868, 9866202, 11278619, 11903050 and 9 more]; GOT1 [PMID 11969, 319948, 894284, 2225456, 3003502, 3346220 and 7 more]; GOT2 [PMID 11969, 754189, 1973834, 3346220, 6930651, 8187868 and 16 more]; IDH1 [PMID 8187868, 9866202, 12234803, 16489927]; KYAT1 [PMID 11969, 319948, 894284, 3003502, 4436326, 5114531 and 6 more]; OAT [PMID 8187868, 9514741, 9866202, 12234803, 16489927]; PSAT1 [PMID 11969, 12633500]; TAT [PMID 11969, 1973834, 6128088, 7999802, 8187868, 9866202 and 2 more].
Each of IDH3A, IDH3B, IDH3G catalyses a step that precedes the step catalysed by AASS [PMID 4336621, 6434529, 10775527, 14555658, 16737955, 17432878 and 3 more]; ABAT [PMID 4336621, 7721088, 7851425, 10407778, 10601238, 14555658 and 6 more]; ACO1, ACO2 [PMID 8087205, 10601238, 14555658]; AGXT, GOT1, IL4I1, KYAT1, OGDHL, P4HA1, P4HA2, P4HA3, PSAT1; BCAT2 [PMID 4336621, 6933702, 9165094, 10601238, 11264579, 12269802 and 6 more]; DLD, DLST, OGDH [PMID 1542694, 4336621, 10601238, 11477096, 14555658, 16737955 and 8 more]; GLUD2 [PMID 429360, 3368458, 4336621, 8207021, 10601238, 11903050 and 8 more]; GOT2 [PMID 754189, 1973834, 3346220, 4336621, 6930651, 7460273 and 12 more]; IDH1 [PMID 9866202, 10601238, 14555658, 16489927]; OAT [PMID 9514741, 10601238, 14555658]; TAT [PMID 1973834, 10601238, 14555658].
IDI1 catalyses a step that precedes the step catalysed by GGPS1 [PMID 8806705, 9741684, 10026212, 16684881, 16698791, 33246356]; MVD; TRIT1 [PMID 8806705, 11111046, 15870694, 24126054, 24901367, 25261850].
IDS catalyses a step that precedes the step catalysed by IDUA [PMID 1301196, 1301941, 1946389, 2122463, 7951228, 10466419]; PAPSS2.
IDUA catalyses a step that precedes the step catalysed by ARSB, HYAL1; SGSH [PMID 1946389, 7493035, 9285796, 9401012, 9554748, 9744479 and 1 more].
IL4I1 catalyses a step that precedes the step catalysed by AASS, ABAT, ACY1, ADA, AGXT, ALDH18A1, ALDH1A1, ALDH4A1, AMT, AOC2, AOC3, AOX1, ASNS, ASPG, BCAT2, BCKDHA, BCKDHB, CTPS1, CYP1A2, DAO, DDC, DLD, DLST, EARS2, FPGS, FTCD, GAD1, GAD2, GCLM, GFPT1, GGT5, GLS, GLUD2, GMPS, GNPDA2, GOT1, GOT2, HAL, HMBS, IDH1, IDH2, IDH3A, IDH3B, IDH3G, MAOA, MAOB, NADSYN1, NAGS, NOS3, OGDH, OGDHL, P4HA1, P4HA2, P4HA3, PFAS, PIPOX, PNPO, PPOX, PRDX6, PSAT1, SARDH, SHMT1, TAT, UPB1, XDH; CPS1 [PMID 6249820, 7248316]; GLUL [PMID 8551033, 9359847]; HPD [PMID 17613, 873932]; KYAT1 [PMID 7883047]; OAT [PMID 6819292]; TPO [PMID 67547, 1722671, 17356132].
IMPA2 catalyses a step that precedes the step catalysed by CDIPT [PMID 1377913, 2425833, 2906139, 8110188, 9322233, 9407135 and 1 more]; INPP1, INPP4B, ISYNA1.
IMPDH1 catalyses a step that precedes the step catalysed by GMPS [PMID 942489, 2902093, 7706277, 7763314, 7903306, 8089153 and 2 more]; HPRT1, NT5C.
IMPDH2 catalyses a step that precedes the step catalysed by GMPS [PMID 942489, 7706277, 7763314, 7903306, 8089153, 16464785 and 1 more]; HPRT1, NT5C.
INPP1 catalyses a step that precedes the step catalysed by IMPA2 [PMID 1377913, 2906139, 8390685, 9322233, 17068342]; INPP4B [PMID 2906139, 7608176, 8390685, 9295334]; INPP5J, ITPK1.
INPP4B catalyses a step that precedes the step catalysed by IMPA2 [PMID 1377913, 2906139, 7608176, 9295334, 9322233, 17068342]; INPP1, ISYNA1, PIK3C2G, PIK3C3; MTM1 [PMID 1655747, 7608176, 9295334, 10224048, 11302699, 11676921 and 15 more].
INPP5B catalyses a step that precedes the step catalysed by PI4KB, PIP5K1B, SYNJ2; PIK3C2G [PMID 1718960, 7624799, 7713498, 7721860, 7761412, 8246984 and 7 more]; PLCE1 [PMID 1644792, 2167438, 7607669, 7612006, 7633416, 7721860 and 20 more].
INPP5J catalyses a step that precedes the step catalysed by INPP1 [PMID 1718960, 7721860, 7761412, 8006039, 8390685, 8723348 and 7 more]; ITPK1 [PMID 1718960, 7721860, 7761412, 8662638, 8723348, 8769125 and 8 more]; ITPKB, PLCE1.
IPPK catalyses a step that precedes the step catalysed by ITPK1.
ISYNA1 catalyses a step that precedes the step catalysed by IMPA2 [PMID 1377913, 2906139, 9322233, 12941308, 15024000, 17068342]; INPP4B.
ITPA catalyses a step that precedes the step catalysed by APRT, DGUOK, GUK1, HPRT1, NT5C1A, NT5C1B, NT5C3A, NT5E, NT5M, TYMS; GMPS [PMID 7706277, 8089153, 11278832, 20081199]; IMPDH1, IMPDH2 [PMID 7903306, 11278832, 16464785, 20081199]; NT5C2 [PMID 1383219, 2159925, 2549385, 2848805, 11133996, 11278832 and 8 more]; NT5C [PMID 10899995, 11278832].
ITPK1 catalyses a step that precedes the step catalysed by INPP1 [PMID 1718960, 7721860, 7761412, 8390685, 8723348, 8769125 and 6 more]; INPP5J [PMID 10593988]; IPPK [PMID 8662638, 11042108, 12084730, 17616525, 17702752, 17705785 and 1 more]; ITPKB.
ITPKB catalyses a step that precedes the step catalysed by INPP5J [PMID 1718960, 7721860, 7761412, 8723348, 8769125, 9374536 and 8 more]; PLCE1.
IVD catalyses a step that precedes the step catalysed by ECHS1; MCCC2 [PMID 3597357, 6928646, 7356336, 7640268, 9214289, 11170888 and 3 more].
Each of JMJD7-PLA2G4B, PLA2G10, PLA2G12A, PLA2G12B, PLA2G2C, PLA2G2D, PLA2G2E, PLA2G3, PLA2G5, PLB1 catalyses a step that precedes the step catalysed by AANAT, ACAA2, ACAT1, ACOT2, ACSL4, ACSM5, ACSS2, AKR1B10, ALAS1, ALAS2, ALDH6A1, ALOX12, ALOX12B, ALOX15B, ASAH1, BAAT, CEPT1, CERS1, CES5A, CHPT1, COASY, CYP2B6, CYP2C18, CYP2C19, CYP2C8, CYP2C9, CYP2J2, CYP4A22, DLD, DLST, GPAT3, HIBCH, LPCAT2, LPCAT4, MGLL, MOGAT3, NAGS, OGDH, OGDHL, PAFAH2, PDHB, PIGW, PLA2G2A, PLAAT3, PLD1, PNLIPRP2, PPT1, PTDSS1, SAT2, SCP2, SELENOI, SGMS1, SGMS2, SLC27A5, SPTLC1, SUCLA2, SUCLG1, SUCLG2.
KDSR catalyses a step that precedes the step catalysed by ASAH1, SPTLC1; SPHK2 [PMID 10751414, 15328338].
KHK catalyses a step that precedes the step catalysed by ALDOC [PMID 2996495, 4982047, 6284103, 6298387]; HK1, HK2, HK3, HKDC1, SORD.
KMO catalyses a step that precedes the step catalysed by KYAT1 [PMID 8908429, 9237672, 10559215, 13357462]; KYNU [PMID 9180257, 9237672, 10672018].
KYAT1 catalyses a step that precedes the step catalysed by AASS, ACY1, ALDH18A1, ALDH4A1, BCAT2, BHMT, CPOX, DLD, DLST, FTCD, GFPT1, GGT5, GLS, GLUD2, GMPS, GOT2, IDH1, IDH2, IDH3A, IDH3B, IDH3G, MTR, NADSYN1, OAT, OGDH, OGDHL, P4HA1, P4HA2, P4HA3, PFAS, TAT; ABAT, EARS2 [PMID 15606768]; AGXT [PMID 6783036, 7883047]; FPGS [PMID 8662720, 8908429, 10559215, 10756023, 10777604, 13357462 and 2 more]; GAD1, GAD2 [PMID 1924293, 8088791, 8908429, 10559215, 10673368, 10756023 and 3 more]; GCLM [PMID 8908429, 9675072, 10559215, 10756023, 13357462, 15016471 and 2 more]; GLUL [PMID 7883047, 8551033, 8908429, 9359847, 10559215, 10756023 and 4 more]; GNPDA2, IL4I1 [PMID 7883047]; GOT1 [PMID 2225456, 3346220, 6930651, 7113743, 7460273, 8908429 and 8 more]; KMO [PMID 9237672, 10756023]; MAT2B [PMID 9175157]; NAGS [PMID 7126172, 15606768]; PSAT1 [PMID 8908429, 10559215, 10756023, 12633500, 13357462, 15016471 and 1 more].
KYNU catalyses a step that precedes the step catalysed by ABAT, BCAT2, KMO, KYAT1, SCLY, TAT; AGXT [PMID 6783036, 9180257].
LAP3 catalyses a step that precedes the step catalysed by AGXT, ALAS1, ALAS2, ANPEP, ATIC, DAO, GART, GGT5, GOT2, P4HA1, P4HA2, P4HA3, PIPOX, PRODH, PYCR3, SARDH; BAAT [PMID 11980911, 12675513]; GATM [PMID 8547310, 12675513]; GCLM, GSS, PPCS [PMID 12675513].
LCT catalyses a step that precedes the step catalysed by ADPGK, HKDC1 [PMID 6786877, 12594539]; AGL, AKR1B1, ALG5, B3GALT4, B4GALT6, DEGS1, G6PC1, G6PC2, GAL3ST1, GALC, GANAB, GANC, GBA1, GLB1, MGAM, MOGS, SGMS1, SGMS2, SI, SMPD1; ASAH1 [PMID 6790523]; B4GALT1 [PMID 6786877, 11947697, 12594539]; GCK [PMID 6786877, 8325892, 12594539]; HK1 [PMID 1637300, 6786877, 12594539]; HK2 [PMID 2177945, 6786877, 12594539, 21177945]; HK3 [PMID 6786877, 12594539, 21072205]; UGCG [PMID 6790523, 8643456]; UGT8 [PMID 6790523, 9125199].
LDHAL6A catalyses a step that precedes the step catalysed by ABAT, ADH1A, ADH1B, ADH1C, ADH4, ADH5, ADH6, ADH7, AGXT, AKR1A1, BCAT2, GOT2, MDH1, ME1, ME2, ME3, PC, PCK2, PDHB, TAT; NME1, NME1-NME2, NME2, NME3, NME4, NME5, NME6, NME7, PKLR, PKM [PMID 1296212, 2440048, 3003500, 4762917, 4797019, 4822504 and 6 more].
LIPT1 catalyses a step that precedes the step catalysed by ACSL4, ACSM5, ACSS2, ADK, ADPGK, ASNS, ASS1, DCK, FBP1, GMPS, HLCS, LIPT2, NADSYN1, NME1, NME1-NME2, NME2, NME3, NME4, NME5, NME6, NME7, NT5C, PAPSS2, PKLR, PKM, PPCS, SEPHS1, SLC27A5.
LIPT2 catalyses a step that precedes the step catalysed by LIPT1, OXSM.
LPCAT2 catalyses a step that precedes the step catalysed by AANAT, ACACA, ACOT2, ACSM5, AKR1B10, ALAS1, ALAS2, ASAH1, BAAT, CEPT1, CERS1, CES5A, CHPT1, COASY, DLST, GPAT3, HGSNAT, HIBCH, JMJD7-PLA2G4B, LPCAT4, NAGS, NAT1, NAT2, OGDH, OGDHL, PAFAH2, PDHB, PIGW, PLA2G10, PLA2G12A, PLA2G12B, PLA2G2C, PLA2G2D, PLA2G2E, PLA2G2F, PLA2G3, PLA2G5, PLB1, PPT1, SAT2, SELENOI, SPTLC1, SUCLA2, SUCLG1, SUCLG2; ACAA2 [PMID 18371312]; ACAT1 [PMID 5725512, 17371050]; ACSL4 [PMID 11889465, 12525535, 16243729, 16704971, 16864775, 17182612 and 5 more]; ACSS2 [PMID 10843999, 16243729, 16704971, 16864775, 17182612, 18195019 and 2 more]; ALDH6A1 [PMID 1527093, 10947204]; DLD [PMID 2365818, 3718468, 9621512]; PLA2G1B [PMID 6352085]; PLA2G2A, PLA2G4B [PMID 1904318, 2925608, 8083230, 9417066, 9705332, 10085124 and 18 more]; PLA2G4A [PMID 1904318, 2002059, 2925608, 3346321, 8083230, 8228618 and 24 more]; PLA2G4E [PMID 15944408, 16243729, 16704971, 16864775, 17182612, 18195019 and 4 more]; PLA2G6 [PMID 1904318, 2925608, 3346321, 8083230, 8228618, 9417066 and 23 more]; SCP2 [PMID 10706581]; SLC27A5 [PMID 10479480, 10749848, 11980911, 16243729, 16704971, 16864775 and 4 more].
LPCAT4 catalyses a step that precedes the step catalysed by AANAT, ACOT2, ACSM5, AKR1B10, ALAS1, ALAS2, ALOX12, ALOX12B, ALOX15B, ASAH1, BAAT, CEPT1, CERS1, CES5A, CHPT1, COASY, CYP2B6, CYP2C18, CYP2C19, CYP2C8, CYP2C9, CYP2J2, CYP4A22, DLST, GPAT3, HIBCH, JMJD7-PLA2G4B, LPCAT2, MGLL, MOGAT3, NAGS, OGDH, OGDHL, PAFAH2, PDHB, PIGW, PLA2G10, PLA2G12A, PLA2G12B, PLA2G2C, PLA2G2D, PLA2G2E, PLA2G3, PLA2G5, PLB1, PNLIPRP2, PPT1, SAT2, SELENOI, SGMS2, SPTLC1, SUCLA2, SUCLG1, SUCLG2; ACAA2 [PMID 18371312]; ACAT1 [PMID 5725512, 17371050]; ACSL4 [PMID 9212163, 9461603, 11889465, 12525535, 15367102, 15485873 and 18 more]; ACSS2 [PMID 9212163, 9461603, 10843999, 15367102, 15485873, 16243729 and 15 more]; ALDH6A1 [PMID 1527093, 10947204]; DLD [PMID 2365818, 3718468, 9621512]; PLA2G1B [PMID 6352085]; PLA2G2A, PLA2G4B [PMID 1904318, 2925608, 2925633, 8083230, 9212163, 9417066 and 33 more]; PLA2G2F [PMID 9212163, 9461603, 12359733, 15367102, 15485873, 16243729 and 10 more]; PLA2G4A [PMID 1904318, 2002059, 2925608, 2925633, 3346321, 8083230 and 39 more]; PLA2G4E [PMID 2925633, 9417066, 10092647, 10336645, 12359733, 15695510 and 16 more]; PLA2G6 [PMID 1904318, 2925608, 2925633, 3346321, 8083230, 8228618 and 28 more]; PLAAT3 [PMID 1904318, 2925608, 2925633, 8083230, 9417066, 9705332 and 26 more]; PLD1 [PMID 8530346, 9140189, 9582313, 9761774, 16243729, 16704971 and 6 more]; PTDSS1 [PMID 9642289, 16243729, 16704971, 16864775, 17182612, 18195019 and 3 more]; SCP2 [PMID 10706581]; SGMS1 [PMID 17449912]; SLC27A5 [PMID 9212163, 9461603, 10479480, 10749848, 11980911, 15367102 and 17 more].
LSS catalyses a step that precedes the step catalysed by CYP51A1 [PMID 2007571, 3771545, 5918048, 8593458, 8619637, 11969204 and 2 more]; DHCR24 [PMID 1577721, 3356951, 3746668, 5918048, 8593458, 14404284 and 3 more]; SQLE.
MAN1B1 catalyses a step that precedes the step catalysed by GANAB, HK1, HK2, HK3, HKDC1, MAN2A2, MGAT1.
MAN2A2 catalyses a step that precedes the step catalysed by HK1, HK2, HK3, HKDC1, MAN1B1, MGAT1; MGAT2 [PMID 7635144, 8524845, 8808595, 11228641, 12417412, 16754854 and 3 more].
MAOA catalyses a step that precedes the step catalysed by ADA, AGXT, AMT, ASNS, ASPG, BCAT2, CYP1A2, DAO, DLD, FTCD, GLS, GLUD2, GMPS, HAL, HMBS, IL4I1, NADSYN1, NOS3, PIPOX, PPOX, SARDH, SAT2, SHMT1, TAT, UPB1; ALDH1A1 [PMID 4156831, 8920635, 9653080, 9884322, 9924972, 15035803 and 2 more]; ALDH3A1 [PMID 2071588, 3753983, 4156831, 6422947, 8255365, 8920635 and 9 more]; ALDH3A2 [PMID 3996536, 4156831, 8920635, 9653080, 9884322, 9924972 and 5 more]; AOC3 [PMID 8920635, 9131641, 9653080, 11136547, 11812236, 14715500 and 1 more]; AOX1 [PMID 8920635, 9653080, 11134050, 11306106, 11812236, 14709625 and 1 more]; CPS1 [PMID 3996536, 4156831, 6249820, 7248316, 11134050, 11812236]; CTPS1 [PMID 4156831, 8255365, 8920635, 9653080, 9924972, 10389141 and 5 more]; GLUL [PMID 2764901, 3996536, 4156831, 6408492, 8255365, 8551033 and 13 more]; GNPDA2, TPO [PMID 3996536, 4156831, 11134050, 11812236]; PNPO [PMID 4156831, 6380540, 8255365, 8920635, 9653080, 9924972 and 7 more]; PRDX6 [PMID 807573, 2764901, 3457020, 4156831, 4398930, 6408492 and 22 more]; XDH [PMID 8920635, 9653080, 10389141, 15035803, 17379813, 18621017].
MAOB catalyses a step that precedes the step catalysed by ADA, AGXT, AMT, ASNS, ASPG, BCAT2, CYP1A2, DAO, DLD, FTCD, GLS, GLUD2, GMPS, HAL, HMBS, IL4I1, NADSYN1, NOS3, PIPOX, PPOX, SARDH, SAT2, SHMT1, TAT, UPB1; ALDH1A1 [PMID 4156831, 8920635, 9653080, 9884322, 9924972, 15035803 and 2 more]; ALDH3A1 [PMID 2071588, 3753983, 4156831, 6422947, 8255365, 8920635 and 9 more]; ALDH3A2 [PMID 3996536, 4156831, 8920635, 9653080, 9884322, 9924972 and 5 more]; AOC3 [PMID 8920635, 9131641, 9653080, 11136547, 14715500, 15035803 and 1 more]; AOX1 [PMID 8920635, 9653080, 11134050, 11306106, 14709625, 15035803 and 1 more]; CPS1 [PMID 3996536, 4156831, 6249820, 7248316, 11134050, 16402116]; CTPS1 [PMID 4156831, 8255365, 8920635, 9653080, 9924972, 10389141 and 5 more]; GLUL [PMID 3996536, 4156831, 8255365, 8551033, 8920635, 9359847 and 9 more]; GNPDA2, TPO [PMID 3996536, 4156831, 11134050, 16402116]; PNPO [PMID 4156831, 6380540, 8255365, 8920635, 9653080, 9924972 and 7 more]; PRDX6 [PMID 807573, 3457020, 4016087, 4156831, 6788990, 8255365 and 19 more]; XDH [PMID 8920635, 9653080, 10389141, 15035803, 17379813, 18621017].
MAT2B catalyses a step that precedes the step catalysed by AMD1 [PMID 2460457, 9175157, 10029540, 10514445, 10644686, 11583147 and 1 more]; ASMT [PMID 7989373, 8397829, 8574683, 9175157, 10514445, 10644686 and 2 more]; BHMT, CPOX, TAT; COMT [PMID 1847521, 6693904, 7057187, 7082642, 7703232, 8968737 and 10 more]; COQ3 [PMID 9175157, 10777520]; COQ5 [PMID 9175157]; GAMT [PMID 2001229, 8651275, 9175157, 10514445, 10644686, 12163696]; MTR [PMID 9175157, 10444342, 10484769, 10514445, 10644686, 10978155 and 5 more]; NNMT [PMID 8182091, 8575745, 9175157, 10514445, 10644686, 12163696 and 3 more]; PEMT [PMID 3057511, 9175157, 10100195, 10514445, 10644686, 11420179 and 1 more]; PNMT [PMID 3372503, 9175157, 10514445, 10644686, 11900856, 12163696 and 1 more].
MCEE catalyses a step that precedes the step catalysed by MMUT [PMID 1346616, 1670635, 1970180, 1977311, 2567699, 7909321 and 13 more].
MDH1 catalyses a step that precedes the step catalysed by AGXT, GOT2, LDHAL6A, PC; ME1 [PMID 1935931, 1993674, 2775751, 3052244, 6625603, 7757881 and 10 more]; ME2, ME3, PCK2 [PMID 6625603].
ME1 catalyses a step that precedes the step catalysed by ABAT, BCAT2, MDH1, ME2, ME3, TAT; AGXT [PMID 6783036]; LDHAL6A [PMID 1935931, 1993674, 1996957, 2440048, 3435492, 7757881 and 10 more]; NME1, NME1-NME2, NME2, NME3, NME4, NME5, NME6, NME7, PKLR, PKM [PMID 1296212, 1993674, 3003500, 4762917, 4797019, 4822504 and 4 more]; PC [PMID 1993674, 6548474]; PDHB [PMID 1993674, 12372595, 16436377].
ME2 catalyses a step that precedes the step catalysed by ABAT, BCAT2, GOT2, LDHAL6A, MDH1, ME1, ME3, NME1, NME1-NME2, NME2, NME3, NME4, NME5, NME6, NME7, PCK2, PKLR, PKM, TAT; AGXT [PMID 6783036]; PC [PMID 1993674, 4826475, 6548474, 7757881, 9585002, 10229653 and 11 more]; PDHB [PMID 1993674, 7757881, 12121650, 12372595, 12651851, 12962632 and 6 more].